# Ccbe1
Organism: Mus musculus
Protein name: Collagen and calcium-binding EGF domain-containing protein 1

Ligands in cell-cell communication lists:
1. Adamts3: listed by CellTalkDB, LIANA mouse consensus; PMID 27159393
2. Vegfc (Vascular endothelial growth factor C): listed by CellTalkDB, LIANA mouse consensus; PMID 27159393